Coal (part 2 of 2)
Homo sapiens, Comparative Toxicogenomics Database, MeSH D003031

- [[Coal results in increased abundance of Smoke] which results in increased abundance of Air Pollutants] which results in increased expression of NUDT17 mRNA (PMID 26468118)
- [[Coal results in increased abundance of Smoke] which results in increased abundance of Air Pollutants] which results in decreased expression of OAS2 mRNA (PMID 26468118)
- [[Coal results in increased abundance of Smoke] which results in increased abundance of Air Pollutants] which results in decreased expression of OGFOD1 mRNA (PMID 26468118)
- [[Coal results in increased abundance of Smoke] which results in increased abundance of Air Pollutants] which results in increased expression of OR8J3 mRNA (PMID 26468118)
- [[Coal results in increased abundance of Smoke] which results in increased abundance of Air Pollutants] which results in decreased expression of ORMDL1 mRNA (PMID 26468118)
- [[Coal results in increased abundance of Smoke] which results in increased abundance of Air Pollutants] which results in decreased expression of OTUD4 mRNA (PMID 26468118)
- [[Coal results in increased abundance of Smoke] which results in increased abundance of Air Pollutants] which results in decreased expression of PALB2 mRNA (PMID 26468118)
- [[Coal results in increased abundance of Smoke] which results in increased abundance of Air Pollutants] which results in increased expression of PAOX mRNA (PMID 26468118)
- [[Coal results in increased abundance of Smoke] which results in increased abundance of Air Pollutants] which results in decreased expression of PAWR mRNA (PMID 26468118)
- [[Coal results in increased abundance of Smoke] which results in increased abundance of Air Pollutants] which results in increased expression of PAX5 mRNA (PMID 26468118)
- [[Coal results in increased abundance of Smoke] which results in increased abundance of Air Pollutants] which results in decreased expression of PCNX4 mRNA (PMID 26468118)
- [[Coal results in increased abundance of Smoke] which results in increased abundance of Air Pollutants] which results in decreased expression of PDHX mRNA (PMID 26468118)
- [[Coal results in increased abundance of Smoke] which results in increased abundance of Air Pollutants] which results in decreased expression of PER3 mRNA (PMID 26468118)
- [[Coal results in increased abundance of Smoke] which results in increased abundance of Air Pollutants] which results in decreased expression of PEX2 mRNA (PMID 26468118)
- [[Coal results in increased abundance of Smoke] which results in increased abundance of Air Pollutants] which results in decreased expression of PHF6 mRNA (PMID 26468118)
- [[Coal results in increased abundance of Smoke] which results in increased abundance of Air Pollutants] which results in decreased expression of PHTF2 mRNA (PMID 26468118)
- [[Coal results in increased abundance of Smoke] which results in increased abundance of Air Pollutants] which results in decreased expression of PIGU mRNA (PMID 26468118)
- [[Coal results in increased abundance of Smoke] which results in increased abundance of Air Pollutants] which results in decreased expression of PIR mRNA (PMID 26468118)
- [[Coal results in increased abundance of Smoke] which results in increased abundance of Air Pollutants] which results in decreased expression of PITHD1 mRNA (PMID 26468118)
- [[Coal results in increased abundance of Smoke] which results in increased abundance of Air Pollutants] which results in decreased expression of PLA2G4A mRNA (PMID 26468118)
- [[Coal results in increased abundance of Smoke] which results in increased abundance of Air Pollutants] which results in increased expression of PLEK mRNA (PMID 26468118)
- [[Coal results in increased abundance of Smoke] which results in increased abundance of Air Pollutants] which results in decreased expression of PLEKHF2 mRNA (PMID 26468118)
- [[Coal results in increased abundance of Smoke] which results in increased abundance of Air Pollutants] which results in increased expression of POMGNT2 mRNA (PMID 26468118)
- [[Coal results in increased abundance of Smoke] which results in increased abundance of Air Pollutants] which results in decreased expression of PPM1L mRNA (PMID 26468118)
- [[Coal results in increased abundance of Smoke] which results in increased abundance of Air Pollutants] which results in increased expression of PPP1R1A mRNA (PMID 26468118)
- [[Coal results in increased abundance of Smoke] which results in increased abundance of Air Pollutants] which results in increased expression of PPP1R42 mRNA (PMID 26468118)
- [[Coal results in increased abundance of Smoke] which results in increased abundance of Air Pollutants] which results in decreased expression of PPP2R3A mRNA (PMID 26468118)
- [[Coal results in increased abundance of Smoke] which results in increased abundance of Air Pollutants] which results in decreased expression of PPP3CC mRNA (PMID 26468118)
- [Coal results in increased abundance of Arsenic] which results in decreased expression of and results in decreased phosphorylation of PRKCQ protein (PMID 28823652)
- [[Coal results in increased abundance of Smoke] which results in increased abundance of Air Pollutants] which results in decreased expression of PUS7 mRNA (PMID 26468118)
- [[Coal results in increased abundance of Smoke] which results in increased abundance of Air Pollutants] which results in decreased expression of RABL3 mRNA (PMID 26468118)
- [[Coal results in increased abundance of Smoke] which results in increased abundance of Air Pollutants] which results in decreased expression of RAC1 mRNA (PMID 26468118)
- [[Coal results in increased abundance of Smoke] which results in increased abundance of Air Pollutants] which results in increased expression of RASA3 mRNA (PMID 26468118)
- [[Coal results in increased abundance of Smoke] which results in increased abundance of Air Pollutants] which results in increased expression of RASSF8 mRNA (PMID 26468118)
- [[Coal results in increased abundance of Smoke] which results in increased abundance of Air Pollutants] which results in decreased expression of RBAK mRNA (PMID 26468118)
- [[Coal results in increased abundance of Smoke] which results in increased abundance of Air Pollutants] which results in decreased expression of RBBP8 mRNA (PMID 26468118)
- [[Coal results in increased abundance of Smoke] which results in increased abundance of Air Pollutants] which results in decreased expression of RBKS mRNA (PMID 26468118)
- [[Coal results in increased abundance of Smoke] which results in increased abundance of Air Pollutants] which results in decreased expression of RBM34 mRNA (PMID 26468118)
- [[Coal results in increased abundance of Smoke] which results in increased abundance of Air Pollutants] which results in decreased expression of RBM48 mRNA (PMID 26468118)
- [[Coal results in increased abundance of Smoke] which results in increased abundance of Air Pollutants] which results in decreased expression of RBM7 mRNA (PMID 26468118)
- [[Coal results in increased abundance of Smoke] which results in increased abundance of Air Pollutants] which results in decreased expression of REV1 mRNA (PMID 26468118)
- [[Coal results in increased abundance of Smoke] which results in increased abundance of Air Pollutants] which results in decreased expression of RIMOC1 mRNA (PMID 26468118)
- [[Coal results in increased abundance of Smoke] which results in increased abundance of Air Pollutants] which results in decreased expression of RNF139 mRNA (PMID 26468118)
- [[Coal results in increased abundance of Smoke] which results in increased abundance of Air Pollutants] which results in decreased expression of RNU5B-1 mRNA (PMID 26468118)
- [[Coal results in increased abundance of Smoke] which results in increased abundance of Air Pollutants] which results in decreased expression of RPL17 mRNA (PMID 26468118)
- [[Coal results in increased abundance of Smoke] which results in increased abundance of Air Pollutants] which results in decreased expression of RPP38 mRNA (PMID 26468118)
- [[Coal results in increased abundance of Smoke] which results in increased abundance of Air Pollutants] which results in decreased expression of SAMD9L mRNA (PMID 26468118)
- [[Coal results in increased abundance of Smoke] which results in increased abundance of Air Pollutants] which results in increased expression of SBSPON mRNA (PMID 26468118)
- [[Coal results in increased abundance of Smoke] which results in increased abundance of Air Pollutants] which results in decreased expression of SCML1 mRNA (PMID 26468118)
- [[Coal results in increased abundance of Smoke] which results in increased abundance of Air Pollutants] which results in increased expression of SCML2 mRNA (PMID 26468118)
- [[Coal results in increased abundance of Smoke] which results in increased abundance of Air Pollutants] which results in decreased expression of SCO1 mRNA (PMID 26468118)
- [[Coal results in increased abundance of Smoke] which results in increased abundance of Air Pollutants] which results in decreased expression of SHTN1 mRNA (PMID 26468118)
- [[Coal results in increased abundance of Smoke] which results in increased abundance of Air Pollutants] which results in increased expression of SIM1 mRNA (PMID 26468118)
- [[Coal results in increased abundance of Smoke] which results in increased abundance of Air Pollutants] which results in increased expression of SLC2A14 mRNA (PMID 26468118)
- [[Coal results in increased abundance of Smoke] which results in increased abundance of Air Pollutants] which results in increased expression of SLC2A3 mRNA (PMID 26468118)
- [[Coal results in increased abundance of Smoke] which results in increased abundance of Air Pollutants] which results in decreased expression of SLC30A4 mRNA (PMID 26468118)
- [[Coal results in increased abundance of Smoke] which results in increased abundance of Air Pollutants] which results in decreased expression of SLC35F2 mRNA (PMID 26468118)
- [[Coal results in increased abundance of Smoke] which results in increased abundance of Air Pollutants] which results in decreased expression of SMC4 mRNA (PMID 26468118)
- [[Coal results in increased abundance of Smoke] which results in increased abundance of Air Pollutants] which results in increased expression of SNHG11 mRNA (PMID 26468118)
- [[Coal results in increased abundance of Smoke] which results in increased abundance of Air Pollutants] which results in increased expression of SNORA57 mRNA (PMID 26468118)
- [[Coal results in increased abundance of Smoke] which results in increased abundance of Air Pollutants] which results in increased expression of SNORD116-28 mRNA (PMID 26468118)
- [[Coal results in increased abundance of Smoke] which results in increased abundance of Air Pollutants] which results in decreased expression of SNRPA mRNA (PMID 26468118)
- [[Coal results in increased abundance of Smoke] which results in increased abundance of Air Pollutants] which results in increased expression of SPAG6 mRNA (PMID 26468118)
- [[Coal results in increased abundance of Smoke] which results in increased abundance of Air Pollutants] which results in decreased expression of SPATS2L mRNA (PMID 26468118)
- [[Coal results in increased abundance of Smoke] which results in increased abundance of Air Pollutants] which results in decreased expression of SPDL1 mRNA (PMID 26468118)
- [[Coal results in increased abundance of Smoke] which results in increased abundance of Air Pollutants] which results in decreased expression of SPTSSB mRNA (PMID 26468118)
- [[Coal results in increased abundance of Smoke] which results in increased abundance of Air Pollutants] which results in decreased expression of SRR mRNA (PMID 26468118)
- [[Coal results in increased abundance of Smoke] which results in increased abundance of Air Pollutants] which results in decreased expression of STON2 mRNA (PMID 26468118)
- SULT1A1 gene SNP affects the susceptibility to [[Coal results in increased abundance of Smoke] which results in increased abundance of Air Pollutants] (PMID 24307569)
- [[Coal results in increased abundance of Smoke] which results in increased abundance of Air Pollutants] which results in decreased expression of SVIP mRNA (PMID 26468118)
- [[Coal results in increased abundance of Smoke] which results in increased abundance of Air Pollutants] which results in decreased expression of SYTL4 mRNA (PMID 26468118)
- [[Coal results in increased abundance of Smoke] which results in increased abundance of Air Pollutants] which results in decreased expression of TAF1B mRNA (PMID 26468118)
- [[Coal results in increased abundance of Smoke] which results in increased abundance of Air Pollutants] which results in decreased expression of TAF1D mRNA (PMID 26468118)
- [[Coal results in increased abundance of Smoke] which results in increased abundance of Air Pollutants] which results in increased expression of TBX5 mRNA (PMID 26468118)
- [[Coal results in increased abundance of Smoke] which results in increased abundance of Air Pollutants] which results in decreased expression of TDRD3 mRNA (PMID 26468118)
- [[Coal results in increased abundance of Smoke] which results in increased abundance of Air Pollutants] which results in decreased expression of TES mRNA (PMID 26468118)
- [[Coal results in increased abundance of Smoke] which results in increased abundance of Air Pollutants] which results in decreased expression of TFB2M mRNA (PMID 26468118)
- [Coal results in increased abundance of Arsenic] which results in increased expression of TGFB1 protein (PMID 31775542)
- [[Coal results in increased abundance of Smoke] which results in increased abundance of Air Pollutants] which results in increased expression of TGM7 mRNA (PMID 26468118)
- [[Coal results in increased abundance of Smoke] which results in increased abundance of Air Pollutants] which results in decreased expression of THAP6 mRNA (PMID 26468118)
- [[Coal results in increased abundance of Smoke] which results in increased abundance of Air Pollutants] which results in decreased expression of TIGD7 mRNA (PMID 26468118)
- [[Coal results in increased abundance of Smoke] which results in increased abundance of Air Pollutants] which results in decreased expression of TIMM17A mRNA (PMID 26468118)
- [[Coal results in increased abundance of Smoke] which results in increased abundance of Air Pollutants] which results in decreased expression of TMED10P1 mRNA (PMID 26468118)
- [[Coal results in increased abundance of Smoke] which results in increased abundance of Air Pollutants] which results in decreased expression of TMEM126B mRNA (PMID 26468118)
- [[Coal results in increased abundance of Smoke] which results in increased abundance of Air Pollutants] which results in decreased expression of TMEM161B mRNA (PMID 26468118)
- [[Coal results in increased abundance of Smoke] which results in increased abundance of Air Pollutants] which results in decreased expression of TMEM167A mRNA (PMID 26468118)
- [[Coal results in increased abundance of Smoke] which results in increased abundance of Air Pollutants] which results in decreased expression of TMEM209 mRNA (PMID 26468118)
- [[Coal results in increased abundance of Smoke] which results in increased abundance of Air Pollutants] which results in decreased expression of TMEM60 mRNA (PMID 26468118)
- [[Coal results in increased abundance of Smoke] which results in increased abundance of Air Pollutants] which results in decreased expression of TMEM87A mRNA (PMID 26468118)
- [[Coal results in increased abundance of Smoke] which results in increased abundance of Air Pollutants] which results in decreased expression of TMTC3 mRNA (PMID 26468118)
- TP63 gene SNP affects the susceptibility to [[Coal results in increased abundance of Smoke] which results in increased abundance of Air Pollutants] (PMID 25566987)
- [[Coal results in increased abundance of Smoke] which results in increased abundance of Air Pollutants] which results in increased expression of TPSD1 mRNA (PMID 26468118)
- [[Coal results in increased abundance of Smoke] which results in increased abundance of Air Pollutants] which results in decreased expression of TRIM13 mRNA (PMID 26468118)
- [[Coal results in increased abundance of Smoke] which results in increased abundance of Air Pollutants] which results in decreased expression of TRIM14 mRNA (PMID 26468118)
- [[Coal results in increased abundance of Smoke] which results in increased abundance of Air Pollutants] which results in decreased expression of TRIP4 mRNA (PMID 26468118)
- [[Coal results in increased abundance of Smoke] which results in increased abundance of Air Pollutants] which results in increased expression of U2AF1L4 mRNA (PMID 26468118)
- [[Coal results in increased abundance of Smoke] which results in increased abundance of Air Pollutants] which results in decreased expression of UPF3B mRNA (PMID 26468118)
- [[Coal results in increased abundance of Smoke] which results in increased abundance of Air Pollutants] which results in decreased expression of VAMP4 mRNA (PMID 26468118)
- [[Coal results in increased abundance of Smoke] which results in increased abundance of Air Pollutants] which results in decreased expression of VKORC1L1 mRNA (PMID 26468118)
- [[Coal results in increased abundance of Smoke] which results in increased abundance of Air Pollutants] which results in decreased expression of VPS45 mRNA (PMID 26468118)
- [[Coal results in increased abundance of Smoke] which results in increased abundance of Air Pollutants] which results in decreased expression of WEE1 mRNA (PMID 26468118)
- [[Coal results in increased abundance of Smoke] which results in increased abundance of Air Pollutants] which results in increased expression of WNT5B mRNA (PMID 26468118)
- [[Coal results in increased abundance of Smoke] which results in increased abundance of Air Pollutants] which results in increased expression of WWC2-AS2 mRNA (PMID 26468118)
- [[Coal results in increased abundance of Smoke] which results in increased abundance of Air Pollutants] which results in decreased expression of XPO1 mRNA (PMID 26468118)
- [[Coal results in increased abundance of Smoke] which results in increased abundance of Air Pollutants] which results in decreased expression of YAF2 mRNA (PMID 26468118)
- [[Coal results in increased abundance of Smoke] which results in increased abundance of Air Pollutants] which results in increased expression of YIF1B mRNA (PMID 26468118)
- [[Coal results in increased abundance of Smoke] which results in increased abundance of Air Pollutants] which results in decreased expression of ZBTB1 mRNA (PMID 26468118)
- [[Coal results in increased abundance of Smoke] which results in increased abundance of Air Pollutants] which results in decreased expression of ZFP14 mRNA (PMID 26468118)
- [[Coal results in increased abundance of Smoke] which results in increased abundance of Air Pollutants] which results in decreased expression of ZFYVE9 mRNA (PMID 26468118)
- [[Coal results in increased abundance of Smoke] which results in increased abundance of Air Pollutants] which results in decreased expression of ZNF134 mRNA (PMID 26468118)
- [[Coal results in increased abundance of Smoke] which results in increased abundance of Air Pollutants] which results in decreased expression of ZNF138 mRNA (PMID 26468118)
- [[Coal results in increased abundance of Smoke] which results in increased abundance of Air Pollutants] which results in increased expression of ZNF142 mRNA (PMID 26468118)
- [[Coal results in increased abundance of Smoke] which results in increased abundance of Air Pollutants] which results in decreased expression of ZNF146 mRNA (PMID 26468118)
- [[Coal results in increased abundance of Smoke] which results in increased abundance of Air Pollutants] which results in decreased expression of ZNF225 mRNA (PMID 26468118)
- [[Coal results in increased abundance of Smoke] which results in increased abundance of Air Pollutants] which results in increased expression of ZNF239 mRNA (PMID 26468118)
- [[Coal results in increased abundance of Smoke] which results in increased abundance of Air Pollutants] which results in decreased expression of ZNF24 mRNA (PMID 26468118)
- [[Coal results in increased abundance of Smoke] which results in increased abundance of Air Pollutants] which results in decreased expression of ZNF271 mRNA (PMID 26468118)
- [[Coal results in increased abundance of Smoke] which results in increased abundance of Air Pollutants] which results in decreased expression of ZNF273 mRNA (PMID 26468118)
- [[Coal results in increased abundance of Smoke] which results in increased abundance of Air Pollutants] which results in decreased expression of ZNF33B mRNA (PMID 26468118)
- [[Coal results in increased abundance of Smoke] which results in increased abundance of Air Pollutants] which results in decreased expression of ZNF35 mRNA (PMID 26468118)
- [[Coal results in increased abundance of Smoke] which results in increased abundance of Air Pollutants] which results in decreased expression of ZNF416 mRNA (PMID 26468118)
- [[Coal results in increased abundance of Smoke] which results in increased abundance of Air Pollutants] which results in decreased expression of ZNF430 mRNA (PMID 26468118)
- [[Coal results in increased abundance of Smoke] which results in increased abundance of Air Pollutants] which results in decreased expression of ZNF44 mRNA (PMID 26468118)
- [[Coal results in increased abundance of Smoke] which results in increased abundance of Air Pollutants] which results in decreased expression of ZNF493 mRNA (PMID 26468118)
- [[Coal results in increased abundance of Smoke] which results in increased abundance of Air Pollutants] which results in decreased expression of ZNF548 mRNA (PMID 26468118)
- [[Coal results in increased abundance of Smoke] which results in increased abundance of Air Pollutants] which results in decreased expression of ZNF567 mRNA (PMID 26468118)
- [[Coal results in increased abundance of Smoke] which results in increased abundance of Air Pollutants] which results in decreased expression of ZNF585A mRNA (PMID 26468118)
- [[Coal results in increased abundance of Smoke] which results in increased abundance of Air Pollutants] which results in decreased expression of ZNF624 mRNA (PMID 26468118)
- [[Coal results in increased abundance of Smoke] which results in increased abundance of Air Pollutants] which results in decreased expression of ZNF644 mRNA (PMID 26468118)
- [[Coal results in increased abundance of Smoke] which results in increased abundance of Air Pollutants] which results in decreased expression of ZNF649 mRNA (PMID 26468118)
- [[Coal results in increased abundance of Smoke] which results in increased abundance of Air Pollutants] which results in decreased expression of ZNF675 mRNA (PMID 26468118)
- [[Coal results in increased abundance of Smoke] which results in increased abundance of Air Pollutants] which results in decreased expression of ZNF714 mRNA (PMID 26468118)
- [[Coal results in increased abundance of Smoke] which results in increased abundance of Air Pollutants] which results in decreased expression of ZNF780A mRNA (PMID 26468118)
- [[Coal results in increased abundance of Smoke] which results in increased abundance of Air Pollutants] which results in decreased expression of ZNF791 mRNA (PMID 26468118)
- [[Coal results in increased abundance of Smoke] which results in increased abundance of Air Pollutants] which results in decreased expression of ZNF805 mRNA (PMID 26468118)
- [[Coal results in increased abundance of Smoke] which results in increased abundance of Air Pollutants] which results in decreased expression of ZNF845 mRNA (PMID 26468118)
- [[Coal results in increased abundance of Smoke] which results in increased abundance of Air Pollutants] which results in decreased expression of ZNF91 mRNA (PMID 26468118)
- [[Coal results in increased abundance of Smoke] which results in increased abundance of Air Pollutants] which results in decreased expression of ZNF92 mRNA (PMID 26468118)
- [[Coal results in increased abundance of Smoke] which results in increased abundance of Air Pollutants] which results in decreased expression of ZRANB2 mRNA (PMID 26468118)

Effects on cell and tissue processes:
- [[[Coal results in increased abundance of Arsenic] which results in increased expression of MIR191 mRNA] which affects cytokine production involved in inflammatory response] which results in decreased expression of IL2 protein, in Plasma (PMID 31775542)
- [[[Coal results in increased abundance of Arsenic] which results in increased expression of MIR191 mRNA] which affects cytokine production involved in inflammatory response] which results in increased expression of IL6 protein, in Plasma (PMID 31775542)
- [[[Coal results in increased abundance of Arsenic] which results in increased expression of MIR191 mRNA] which affects cytokine production involved in inflammatory response] which results in increased expression of TGFB1 protein, in Plasma (PMID 31775542)
- [Coal results in increased abundance of Arsenic] which results in increased negative regulation of activated T cell proliferation, in T-Lymphocytes (PMID 28823652)
- [Coal results in increased abundance of Arsenic] which results in increased negative regulation of calcineurin-NFAT signaling cascade, in Leukocytes, Mononuclear (PMID 28823652)
- SULT1A1 gene SNP affects the reaction [[[Coal results in increased abundance of Smoke] which results in increased abundance of Air Pollutants] which results in decreased neural tube development], in Fetus, Neural Tube (PMID 24307569)
- [Coal results in increased abundance of Arsenic] which affects regulation of cytosolic calcium ion concentration, in Leukocytes, Mononuclear (PMID 28823652)
- [[Coal results in increased abundance of Air Pollutants] which results in increased abundance of Particulate Matter] which affects social behavior (PMID 34257388)
